(S)-5-Oxo-2,5-dihydrofuran-2-acetate (cpd19162) in ModelSEED biochemistry

formula C6H5O4, charge -1, mass 142.0; SMILES O=C([O-])C[C@H]1C=CC(=O)O1; InChIKey HPEKPJGPWNSAAV-SCSAIBSYSA-M

Synonyms: (+)-Muconolactone; (+)-muconolactone; (S)-muconolactone; [(2S)-5-oxo-2,5-dihydrofuran-2-yl]acetate

KEGG C14610; MetaCyc CPD-15124; ChEBI 58736

Formed in:
- H+ + cis,cis-Muconate <=> (S)-5-Oxo-2,5-dihydrofuran-2-acetate (rxn15641, EC 5.5.1.1)
Consumed in:
- (S)-5-Oxo-2,5-dihydrofuran-2-acetate => H+ + 3-oxoadipate-enol-lactone (rxn15642, EC 5.3.3.4)